# NONO-PGR-SIN3A complex

Organism: Homo sapiens
Source: CORUM
Cell line: HEK293 cells
Purification: coimmunoprecipitation
Reference: PMID 19423654

The progesterone receptor isoform B (PRB) robustly associate with PRE (progesterone response element) when cells overexpressed PRB in the presence of progesterone. In the absence of progesterone, neither PRB nor p54nrb and SIN3A are recruited to PRE.

Subunits (3):
- PGR (progesterone receptor): Progesterone receptor
- SIN3A (SIN3 transcription regulator family member A): Paired amphipathic helix protein Sin3a
- NONO (non-POU domain containing octamer binding): Non-POU domain-containing octamer-binding protein

Synonyms: NONO-PRB-SIN3A complex; p54nrb-PGR-SIN3A complex
Functions: nucleus; negative regulation of DNA-templated transcription; cellular response to progesterone stimulus
Drugs: Using co-precipitation experiments in HEK293 cells, it was shown that progesterone is required for the formation of the NONO-PGR-SIN3A complex (PMID: 19423654).
